Wnts signal through a “canonical” pathway involving Beta-catenin mediated transcriptional regulation (at left) and through “non-canonical” pathways involving calcium and Rac/JNK-mediated signaling (at right)
Synaptic Wnt signaling—a contributor to major psychiatric disorders?. Nathan D. Okerlund, et al. J Neurodev Disord. 2011 Jun;3(2):162-174. PMC3180925, Fig. 1

Wnts signal through a “canonical” pathway involving β-catenin mediated transcriptional regulation (at left) and through “non-canonical” pathways involving calcium and Rac/JNK-mediated signaling (at right). In the absence of Wnt, the β-catenin destruction complex, whose core members are the scaffold proteins axin and adenomatous polyposis coli (APC) and the protein kinase glycogen synthase kinase 3β (GSK3β), binds and phosphorylates β-catenin. Phospho-β-catenin is then ubiquitinated and destroyed in the proteosome. Wnt binding to Fzd and LRP5/6 activates Disheveled, which breaks up the β-catenin destruction complex. This leads to accumulation of β-catenin in the cytosol and translocation of β-catenin into the nucleus, where it forms complexes with LEF/TCF transcription factors to promote transcription of selected gene targets. Wnt binding to Fzd can also trigger the Wnt/calcium signaling pathway involving calcium-dependent activation of CamK and PKC, or to the Wnt/PCP signaling pathway which leads to regulation of small GTPases and JNK. Wnt signaling is inhibited extracellularly by Dkk proteins, which specifically bind to LRP5/6 and thereby antagonize only Wnt/β-catenin signaling, or by secreted Frizzled-related proteins (SFRPs) and Wnt inhibitory factor (WIF), which bind Wnts extracellularly to antagonize all Wnt-activated signaling pathways

Possible Homo sapiens genes, matched automatically to the figure's text: CTNNB1, APC, FAS
